Reaction: beta-D-glucose + ginsenoside F2 = (20S)-ginsenoside Rd + H2O
Mass and charge balanced.

The same reaction in each source database:
- ModelSEED: H2O + ginsenoside Rd = beta-D-Glucose + ginsenoside F2

Names: RXN-11133.c

Source identifiers: ModelSEED rxn21424
MetaNetX MNXR175930
